Brucella abortus infection modulates the activation of hepatic stellate cells (HSC)
Immunopathogenesis of Hepatic Brucellosis. Guillermo Hernán Giambartolomei, et al. Front Cell Infect Microbiol. 2019;9:423. PMC6951397, F1

Brucella abortus infection modulates the activation of hepatic stellate cells (HSC). (1) HSC secrete monocyte chemotactic protein (MCP)-1 and interleukin (IL)-8 (chemoattractant of monocytes and neutrophils, respectively) in response to B. abortus infection. (2) Resident macrophages or monocytes attracted to the site of infection could be infected by B. abortus and then modulate the expression of collagen and MMP-9 depending on the status of HSC (infected or not). In non-infected HSC, B. abortus-infected monocytes induce an inflammatory phenotype characterized by the increase in MMP-9 expression and the inhibition of collagen deposition. In contrast, B. abortus-infected monocytes induce the inhibition of matrix metalloproteinase (MMP)-9 secretion and the increase in collagen deposition in infected HSC. (3) B. abortus infection of HSC induces HSC activation by inducing a fibrotic phenotype characterized by the expression of α-smooth muscle actin (α-SMA), collagen deposition, and inhibition of MMP-9 through a mechanism that is dependent on the increase in transforming growth factor (TGF)-β and tissue inhibitor of metalloproteinase (TIMP)-1. (4) Fibrosis induction by B. abortus infection was dependent on the Type IV secretion system (T4SS) and its secreted effector BPE005 in a mechanism that depends on the cyclic AMP (cAMP)/protein kinase A (PKA) signaling pathway. (5) Fibrosis induction is also dependent on autophagy pathway induction characterized by the increase in the expression of LC3II and Beclin-1 and the inhibition of p62 expression. (6) Then, B. abortus infection induces cell death by apoptosis of activated HSC in a mechanism that is dependent on a functional T4SS and caspase 3 cleavage.

Candidate Homo sapiens genes, from OCR of the figure and alias matching: CCL2, CXCL8, MAP1LC3A, PRKACG, PRKAR1A, PRKAR2A, PRKAR2B, PRKACA, PRKACB, PRKAR1B, TGFB1, FUT1, MMP9, TIMP1
